Steroid hormone biosynthesis: steps and enzymes across species

Class: Steroid hormone biosynthesis. Curated in 22 organisms.

Members:
- Steroid 17-alpha-hydroxylase/17,20 lyase (EC 1.14.14.19, 1.14.14.32), 18 proteins: a C21-steroid + reduced [NADPH--hemoprotein reductase] + O2 = a 17alpha-hydroxy-C21-steroid + oxidized [NADPH--hemoprotein reductase] + H2O + H(+); progesterone + reduced [NADPH--hemoprotein reductase] + O2 = 17alpha-hydroxyprogesterone + oxidized [NADPH--hemoprotein reductase] + H2O + H(+); pregnenolone + reduced [NADPH--hemoprotein reductase] + O2 = 17alpha-hydroxypregnenolone + oxidized [NADPH--hemoprotein reductase] + H2O + H(+); 17alpha-hydroxyprogesterone + reduced [NADPH--hemoprotein reductase] + O2 = androst-4-ene-3,17-dione + acetate + oxidized [NADPH--hemoprotein reductase] + H2O + 2 H(+); 17alpha-hydroxyprogesterone + reduced [NADPH--hemoprotein reductase] + O2 = 16alpha,17alpha-dihydroxyprogesterone + oxidized [NADPH--hemoprotein reductase] + H2O + H(+); 16alpha,17alpha-dihydroxyprogesterone + reduced [NADPH--hemoprotein reductase] + O2 = 6beta,16alpha,17alpha-trihydroxyprogesterone + oxidized [NADPH--hemoprotein reductase] + H2O + H(+); 17alpha-hydroxypregnenolone + reduced [NADPH--hemoprotein reductase] + O2 = 3beta-hydroxyandrost-5-en-17-one + acetate + oxidized [NADPH--hemoprotein reductase] + H2O + 2 H(+); 16alpha,17alpha-dihydroxypregnenolone + reduced [NADPH--hemoprotein reductase] + O2 = 3beta,16alpha-dihydroxy-androst-5-en-17-one + acetate + oxidized [NADPH--hemoprotein reductase] + H2O + 2 H(+); 3beta-hydroxyandrost-5-en-17-one + reduced [NADPH--hemoprotein reductase] + O2 = 3beta,16alpha-dihydroxy-androst-5-en-17-one + oxidized [NADPH--hemoprotein reductase] + H2O + H(+); androst-4-ene-3,17-dione + reduced [NADPH--hemoprotein reductase] + O2 = 16alpha-hydroxyandrost-4-ene-3,17-dione + oxidized [NADPH--hemoprotein reductase] + H2O + H(+)
- Cytochrome P450 1A1 (EC 1.14.14.1, 4.2.1.152), 12 proteins: an organic molecule + reduced [NADPH--hemoprotein reductase] + O2 = an alcohol + oxidized [NADPH--hemoprotein reductase] + H2O + H(+); estrone + reduced [NADPH--hemoprotein reductase] + O2 = 2-hydroxyestrone + oxidized [NADPH--hemoprotein reductase] + H2O + H(+); estrone + reduced [NADPH--hemoprotein reductase] + O2 = 4-hydroxyestrone + oxidized [NADPH--hemoprotein reductase] + H2O + H(+); estrone + reduced [NADPH--hemoprotein reductase] + O2 = 6alpha-hydroxyestrone + oxidized [NADPH--hemoprotein reductase] + H2O + H(+); estrone + reduced [NADPH--hemoprotein reductase] + O2 = 15alpha-hydroxyestrone + oxidized [NADPH--hemoprotein reductase] + H2O + H(+); estrone + reduced [NADPH--hemoprotein reductase] + O2 = 16alpha-hydroxyestrone + oxidized [NADPH--hemoprotein reductase] + H2O + H(+); 17beta-estradiol + reduced [NADPH--hemoprotein reductase] + O2 = 2-hydroxy-17beta-estradiol + oxidized [NADPH--hemoprotein reductase] + H2O + H(+); 17beta-estradiol + reduced [NADPH--hemoprotein reductase] + O2 = 4-hydroxy-17beta-estradiol + oxidized [NADPH--hemoprotein reductase] + H2O + H(+); 17beta-estradiol + reduced [NADPH--hemoprotein reductase] + O2 = 6alpha-hydroxy-17beta-estradiol + oxidized [NADPH--hemoprotein reductase] + H2O + H(+); 17beta-estradiol + reduced [NADPH--hemoprotein reductase] + O2 = 7alpha-hydroxy-17beta-estradiol + oxidized [NADPH--hemoprotein reductase] + H2O + H(+); 17beta-estradiol + reduced [NADPH--hemoprotein reductase] + O2 = 15alpha-hydroxy-17beta-estradiol + oxidized [NADPH--hemoprotein reductase] + H2O + H(+); (5Z,8Z,11Z)-eicosatrienoate + reduced [NADPH--hemoprotein reductase] + O2 = 19-hydroxy-(5Z,8Z,11Z)-eicosatrienoate + oxidized [NADPH--hemoprotein reductase] + H2O + H(+); (5Z,8Z,11Z,14Z)-eicosatetraenoate + reduced [NADPH--hemoprotein reductase] + O2 = 16-hydroxy-(5Z,8Z,11Z,14Z)-eicosatetraenoate + oxidized [NADPH--hemoprotein reductase] + H2O + H(+); (5Z,8Z,11Z,14Z)-eicosatetraenoate + reduced [NADPH--hemoprotein reductase] + O2 = 17-hydroxy-(5Z,8Z,11Z,14Z)-eicosatetraenoate + oxidized [NADPH--hemoprotein reductase] + H2O + H(+); (5Z,8Z,11Z,14Z)-eicosatetraenoate + reduced [NADPH--hemoprotein reductase] + O2 = 18-hydroxy-(5Z,8Z,11Z,14Z)-eicosatetraenoate + oxidized [NADPH--hemoprotein reductase] + H2O + H(+); (5Z,8Z,11Z,14Z)-eicosatetraenoate + reduced [NADPH--hemoprotein reductase] + O2 = 19-hydroxy-(5Z,8Z,11Z,14Z)-eicosatetraenoate + oxidized [NADPH--hemoprotein reductase] + H2O + H(+); (5Z,8Z,11Z,14Z,17Z)-eicosapentaenoate + reduced [NADPH--hemoprotein reductase] + O2 = 19-hydroxy-(5Z,8Z,11Z,14Z,17Z)-eicosapentaenoate + oxidized [NADPH--hemoprotein reductase] + H2O + H(+); (5Z,8Z,11Z,14Z)-eicosatetraenoate + reduced [NADPH--hemoprotein reductase] + O2 = (8R,9S)-epoxy-(5Z,11Z,14Z)-eicosatrienoate + oxidized [NADPH--hemoprotein reductase] + H2O + H(+); (5Z,8Z,11Z,14Z)-eicosatetraenoate + reduced [NADPH--hemoprotein reductase] + O2 = (11R,12S)-epoxy-(5Z,8Z,14Z)-eicosatrienoate + oxidized [NADPH--hemoprotein reductase] + H2O + H(+); (5Z,8Z,11Z,14Z)-eicosatetraenoate + reduced [NADPH--hemoprotein reductase] + O2 = (14S,15R)-epoxy-(5Z,8Z,11Z)-eicosatrienoate + oxidized [NADPH--hemoprotein reductase] + H2O + H(+); (5Z,8Z,11Z,14Z)-eicosatetraenoate + reduced [NADPH--hemoprotein reductase] + O2 = (14R,15S)-epoxy-(5Z,8Z,11Z)-eicosatrienoate + oxidized [NADPH--hemoprotein reductase] + H2O + H(+); (5Z,8Z,11Z,14Z,17Z)-eicosapentaenoate + reduced [NADPH--hemoprotein reductase] + O2 = (17R,18S)-epoxy-(5Z,8Z,11Z,14Z)-eicosatetraenoate + oxidized [NADPH--hemoprotein reductase] + H2O + H(+); (4Z,7Z,10Z,13Z,16Z,19Z)-docosahexaenoate + reduced [NADPH--hemoprotein reductase] + O2 = (19S,20R)-epoxy-(4Z,7Z,10Z,13Z,16Z)-docosapentaenoate + oxidized [NADPH--hemoprotein reductase] + H2O + H(+); (4Z,7Z,10Z,13Z,16Z,19Z)-docosahexaenoate + reduced [NADPH--hemoprotein reductase] + O2 = (19R,20S)-epoxy-(4Z,7Z,10Z,13Z,16Z)-docosapentaenoate + oxidized [NADPH--hemoprotein reductase] + H2O + H(+); all-trans-retinol + reduced [NADPH--hemoprotein reductase] + O2 = all-trans-retinal + oxidized [NADPH--hemoprotein reductase] + 2 H2O + H(+); all-trans-retinal + reduced [NADPH--hemoprotein reductase] + O2 = all-trans-retinoate + oxidized [NADPH--hemoprotein reductase] + H2O + 2 H(+); (13S)-hydroperoxy-(9Z,11E)-octadecadienoate = 13-oxo-(9Z,11E)-octadecadienoate + H2O; (12S)-hydroperoxy-(5Z,8Z,10E,14Z)-eicosatetraenoate = 12-oxo-(5Z,8Z,10E,14Z)-eicosatetraenoate + H2O; (15S)-hydroperoxy-(5Z,8Z,11Z,13E)-eicosatetraenoate = 15-oxo-(5Z,8Z,11Z,13E)-eicosatetraenoate + H2O; (5S)-hydroperoxy-(6E,8Z,11Z,14Z)-eicosatetraenoate = 5-oxo-(6E,8Z,11Z,14Z)-eicosatetraenoate + H2O
- Aromatase (EC 1.14.14.14), 7 proteins: testosterone + 3 reduced [NADPH--hemoprotein reductase] + 3 O2 = 17beta-estradiol + formate + 3 oxidized [NADPH--hemoprotein reductase] + 4 H2O + 4 H(+); androst-4-ene-3,17-dione + 3 reduced [NADPH--hemoprotein reductase] + 3 O2 = estrone + formate + 3 oxidized [NADPH--hemoprotein reductase] + 4 H2O + 4 H(+); androst-4-ene-3,17-dione + reduced [NADPH--hemoprotein reductase] + O2 = 19-hydroxyandrost-4-ene-3,17-dione + oxidized [NADPH--hemoprotein reductase] + H2O + H(+); 19-hydroxyandrost-4-ene-3,17-dione + reduced [NADPH--hemoprotein reductase] + O2 = 19-oxo-androst-4-ene-3,17-dione + oxidized [NADPH--hemoprotein reductase] + 2 H2O + H(+); 19-oxo-androst-4-ene-3,17-dione + reduced [NADPH--hemoprotein reductase] + O2 = estrone + formate + oxidized [NADPH--hemoprotein reductase] + H2O + 2 H(+); estrone + reduced [NADPH--hemoprotein reductase] + O2 = 2-hydroxyestrone + oxidized [NADPH--hemoprotein reductase] + H2O + H(+); 17beta-hydroxy-5alpha-androstan-3-one + reduced [NADPH--hemoprotein reductase] + O2 = 17beta,19-dihydroxy-3-oxo-5alpha-androstanone + oxidized [NADPH--hemoprotein reductase] + H2O + H(+); 17beta,19-dihydroxy-3-oxo-5alpha-androstanone + reduced [NADPH--hemoprotein reductase] + O2 = 17beta-hydroxy-3,19-dioxo-5alpha-androstanone + oxidized [NADPH--hemoprotein reductase] + 2 H2O + H(+); 17beta-hydroxy-3,19-dioxo-5alpha-androstanone + reduced [NADPH--hemoprotein reductase] + O2 = 17beta-hydroxy-3-oxo-19-nor-5alpha-androst-1-ene + formate + oxidized [NADPH--hemoprotein reductase] + H2O + 2 H(+)
- 3 beta-hydroxysteroid dehydrogenase/Delta 5-->4-isomerase type 1 (EC 1.1.1.145, 1.1.1.270, 1.1.1.210, 5.3.3.1), 5 proteins: a 3beta-hydroxy-Delta(5)-steroid + NAD(+) = a 3-oxo-Delta(5)-steroid + NADH + H(+); pregnenolone + NAD(+) = pregn-5-ene-3,20-dione + NADH + H(+); 3beta-hydroxyandrost-5-en-17-one + NAD(+) = androst-5-ene-3,17-dione + NADH + H(+); androst-5-en-3beta,17beta-diol + NAD(+) = 17beta-hydroxy-androst-5-en-3-one + NADH + H(+); a 3beta-hydroxysteroid + NADP(+) = a 3-oxosteroid + NADPH + H(+); 5alpha-androstane-3beta,17beta-diol + NADP(+) = 17beta-hydroxy-5alpha-androstan-3-one + NADPH + H(+); 3beta-hydroxy-5alpha-androstan-17-one + NADP(+) = 5alpha-androstan-3,17-dione + NADPH + H(+); a 3-oxo-Delta(5)-steroid = a 3-oxo-Delta(4)-steroid; pregn-5-ene-3,20-dione = progesterone; androst-5-ene-3,17-dione = androst-4-ene-3,17-dione; 17beta-hydroxy-androst-5-en-3-one = testosterone; 5alpha-androstane-3beta,17beta-diol + NAD(+) = 17beta-hydroxy-5alpha-androstan-3-one + NADH + H(+)
- Cytochrome P450 11B1, mitochondrial (EC 1.14.15.4), 5 proteins: a steroid + 2 reduced [adrenodoxin] + O2 + 2 H(+) = an 11beta-hydroxysteroid + 2 oxidized [adrenodoxin] + H2O; 11-deoxycortisol + 2 reduced [adrenodoxin] + O2 + 2 H(+) = cortisol + 2 oxidized [adrenodoxin] + H2O; 21-hydroxyprogesterone + 2 reduced [adrenodoxin] + O2 + 2 H(+) = corticosterone + 2 oxidized [adrenodoxin] + H2O; 21-hydroxyprogesterone + 2 reduced [adrenodoxin] + O2 + 2 H(+) = 18-hydroxy-11-deoxycorticosterone + 2 oxidized [adrenodoxin] + H2O; 21-hydroxyprogesterone + 2 reduced [adrenodoxin] + O2 + 2 H(+) = 19-hydroxy-11-deoxycorticosterone + 2 oxidized [adrenodoxin] + H2O; cortisol + 2 reduced [adrenodoxin] + O2 + 2 H(+) = 18-hydroxycortisol + 2 oxidized [adrenodoxin] + H2O; 11-deoxycortisol + 2 reduced [adrenodoxin] + O2 + 2 H(+) = 18-hydroxy-11-deoxycortisol + 2 oxidized [adrenodoxin] + H2O; androst-4-ene-3,17-dione + 2 reduced [adrenodoxin] + O2 + 2 H(+) = 11beta-hydroxyandrost-4-ene-3,17-dione + 2 oxidized [adrenodoxin] + H2O; testosterone + 2 reduced [adrenodoxin] + O2 + 2 H(+) = 11beta,17beta-dihydroxyandrost-4-ene-3-one + 2 oxidized [adrenodoxin] + H2O
- Cytochrome P450 11B1, mitochondrial (EC 1.14.15.4, 1.14.15.5), 3 proteins: a steroid + 2 reduced [adrenodoxin] + O2 + 2 H(+) = an 11beta-hydroxysteroid + 2 oxidized [adrenodoxin] + H2O; 11-deoxycortisol + 2 reduced [adrenodoxin] + O2 + 2 H(+) = cortisol + 2 oxidized [adrenodoxin] + H2O; 21-hydroxyprogesterone + 2 reduced [adrenodoxin] + O2 + 2 H(+) = corticosterone + 2 oxidized [adrenodoxin] + H2O; corticosterone + 2 reduced [adrenodoxin] + O2 + 2 H(+) = 18-hydroxycorticosterone + 2 oxidized [adrenodoxin] + H2O; 18-hydroxycorticosterone + 2 reduced [adrenodoxin] + O2 + 2 H(+) = aldosterone + 2 oxidized [adrenodoxin] + 2 H2O; 21-hydroxyprogesterone + 2 reduced [adrenodoxin] + O2 + 2 H(+) = 19-hydroxy-11-deoxycorticosterone + 2 oxidized [adrenodoxin] + H2O; 19-hydroxy-11-deoxycorticosterone + 2 reduced [adrenodoxin] + O2 + 2 H(+) = 19-oxo-11-deoxycorticosterone + 2 oxidized [adrenodoxin] + 2 H2O
- Cytochrome P450 1B1 (EC 1.14.14.1, 4.2.1.152), 3 proteins: an organic molecule + reduced [NADPH--hemoprotein reductase] + O2 = an alcohol + oxidized [NADPH--hemoprotein reductase] + H2O + H(+); 17beta-estradiol + reduced [NADPH--hemoprotein reductase] + O2 = 2-hydroxy-17beta-estradiol + oxidized [NADPH--hemoprotein reductase] + H2O + H(+); 17beta-estradiol + reduced [NADPH--hemoprotein reductase] + O2 = 4-hydroxy-17beta-estradiol + oxidized [NADPH--hemoprotein reductase] + H2O + H(+); estrone + reduced [NADPH--hemoprotein reductase] + O2 = 2-hydroxyestrone + oxidized [NADPH--hemoprotein reductase] + H2O + H(+); estrone + reduced [NADPH--hemoprotein reductase] + O2 = 4-hydroxyestrone + oxidized [NADPH--hemoprotein reductase] + H2O + H(+); testosterone + reduced [NADPH--hemoprotein reductase] + O2 = 6beta,17beta-dihydroxyandrost-4-en-3-one + oxidized [NADPH--hemoprotein reductase] + H2O + H(+); progesterone + reduced [NADPH--hemoprotein reductase] + O2 = 6beta-hydroxyprogesterone + oxidized [NADPH--hemoprotein reductase] + H2O + H(+); progesterone + reduced [NADPH--hemoprotein reductase] + O2 = 16alpha-hydroxyprogesterone + oxidized [NADPH--hemoprotein reductase] + H2O + H(+); all-trans-retinol + reduced [NADPH--hemoprotein reductase] + O2 = all-trans-retinal + oxidized [NADPH--hemoprotein reductase] + 2 H2O + H(+); all-trans-retinal + reduced [NADPH--hemoprotein reductase] + O2 = all-trans-retinoate + oxidized [NADPH--hemoprotein reductase] + H2O + 2 H(+); (5Z,8Z,11Z,14Z)-eicosatetraenoate + reduced [NADPH--hemoprotein reductase] + O2 = (8R,9S)-epoxy-(5Z,11Z,14Z)-eicosatrienoate + oxidized [NADPH--hemoprotein reductase] + H2O + H(+); (5Z,8Z,11Z,14Z)-eicosatetraenoate + reduced [NADPH--hemoprotein reductase] + O2 = (11R,12S)-epoxy-(5Z,8Z,14Z)-eicosatrienoate + oxidized [NADPH--hemoprotein reductase] + H2O + H(+); (5Z,8Z,11Z,14Z)-eicosatetraenoate + reduced [NADPH--hemoprotein reductase] + O2 = (11S,12R)-epoxy-(5Z,8Z,14Z)-eicosatrienoate + oxidized [NADPH--hemoprotein reductase] + H2O + H(+); (5Z,8Z,11Z,14Z)-eicosatetraenoate + reduced [NADPH--hemoprotein reductase] + O2 = (14R,15S)-epoxy-(5Z,8Z,11Z)-eicosatrienoate + oxidized [NADPH--hemoprotein reductase] + H2O + H(+); (5S)-hydroperoxy-(6E,8Z,11Z,14Z)-eicosatetraenoate = 5-oxo-(6E,8Z,11Z,14Z)-eicosatetraenoate + H2O; (12S)-hydroperoxy-(5Z,8Z,10E,14Z)-eicosatetraenoate = 12-oxo-(5Z,8Z,10E,14Z)-eicosatetraenoate + H2O; (13S)-hydroperoxy-(9Z,11E)-octadecadienoate = 13-oxo-(9Z,11E)-octadecadienoate + H2O; (15S)-hydroperoxy-(5Z,8Z,11Z,13E)-eicosatetraenoate = 15-oxo-(5Z,8Z,11Z,13E)-eicosatetraenoate + H2O
- Cytochrome P450 7B1 (EC 1.14.14.26, 1.14.14.29), 2 proteins: 25-hydroxycholesterol + reduced [NADPH--hemoprotein reductase] + O2 = 7alpha,25-dihydroxycholesterol + oxidized [NADPH--hemoprotein reductase] + H2O + H(+); (25R)-cholest-5-ene-3beta,26-diol + reduced [NADPH--hemoprotein reductase] + O2 = (25R)-cholest-5-en-3beta,7alpha,26-triol + oxidized [NADPH--hemoprotein reductase] + H2O + H(+); (24S)-hydroxycholesterol + reduced [NADPH--hemoprotein reductase] + O2 = (24S)-7alpha-dihydroxycholesterol + oxidized [NADPH--hemoprotein reductase] + H2O + H(+); (24S)-25-epoxycholesterol + reduced [NADPH--hemoprotein reductase] + O2 = (24S,25)-epoxy-7alpha-hydroxycholesterol + oxidized [NADPH--hemoprotein reductase] + H2O + H(+); (22R)-hydroxycholesterol + reduced [NADPH--hemoprotein reductase] + O2 = (22R,7alpha)-dihydroxycholesterol + oxidized [NADPH--hemoprotein reductase] + H2O + H(+); androst-5-en-3beta,17beta-diol + reduced [NADPH--hemoprotein reductase] + O2 = androst-5-en-3beta,7alpha,17beta-triol + oxidized [NADPH--hemoprotein reductase] + H2O + H(+); 5alpha-androstane-3beta,17beta-diol + reduced [NADPH--hemoprotein reductase] + O2 = 5alpha-androstane-3beta,6alpha,17beta-triol + oxidized [NADPH--hemoprotein reductase] + H2O + H(+); 3beta-hydroxyandrost-5-en-17-one + reduced [NADPH--hemoprotein reductase] + O2 = 3beta,7alpha-dihydroxyandrost-5-en-17-one + oxidized [NADPH--hemoprotein reductase] + H2O + H(+); 3beta-hydroxy-5alpha-androstan-17-one + reduced [NADPH--hemoprotein reductase] + O2 = 3beta,7alpha-dihydroxy-5alpha-androstan-17-one + oxidized [NADPH--hemoprotein reductase] + H2O + H(+); pregnenolone + reduced [NADPH--hemoprotein reductase] + O2 = 7alpha-hydroxypregnenolone + oxidized [NADPH--hemoprotein reductase] + H2O + H(+)
- Cytochrome P450 3A4 (EC 1.14.14.1, 1.14.14.56, 1.14.14.73, 1.14.14.55), 1 protein: an organic molecule + reduced [NADPH--hemoprotein reductase] + O2 = an alcohol + oxidized [NADPH--hemoprotein reductase] + H2O + H(+); 17beta-estradiol + reduced [NADPH--hemoprotein reductase] + O2 = 2-hydroxy-17beta-estradiol + oxidized [NADPH--hemoprotein reductase] + H2O + H(+); 17beta-estradiol + reduced [NADPH--hemoprotein reductase] + O2 = 4-hydroxy-17beta-estradiol + oxidized [NADPH--hemoprotein reductase] + H2O + H(+); 17beta-estradiol + reduced [NADPH--hemoprotein reductase] + O2 = 16alpha,17beta-estriol + oxidized [NADPH--hemoprotein reductase] + H2O + H(+); 17beta-estradiol + reduced [NADPH--hemoprotein reductase] + O2 = 16beta,17beta-estriol + oxidized [NADPH--hemoprotein reductase] + H2O + H(+); estrone + reduced [NADPH--hemoprotein reductase] + O2 = 2-hydroxyestrone + oxidized [NADPH--hemoprotein reductase] + H2O + H(+); estrone + reduced [NADPH--hemoprotein reductase] + O2 = 4-hydroxyestrone + oxidized [NADPH--hemoprotein reductase] + H2O + H(+); estrone + reduced [NADPH--hemoprotein reductase] + O2 = 16alpha-hydroxyestrone + oxidized [NADPH--hemoprotein reductase] + H2O + H(+); testosterone + reduced [NADPH--hemoprotein reductase] + O2 = 1beta-hydroxytestosterone + oxidized [NADPH--hemoprotein reductase] + H2O + H(+); testosterone + reduced [NADPH--hemoprotein reductase] + O2 = 2beta-hydroxytestosterone + oxidized [NADPH--hemoprotein reductase] + H2O + H(+); testosterone + reduced [NADPH--hemoprotein reductase] + O2 = 6beta,17beta-dihydroxyandrost-4-en-3-one + oxidized [NADPH--hemoprotein reductase] + H2O + H(+); testosterone + reduced [NADPH--hemoprotein reductase] + O2 = 11beta,17beta-dihydroxyandrost-4-ene-3-one + oxidized [NADPH--hemoprotein reductase] + H2O + H(+); 17beta-hydroxy-5alpha-androstan-3-one + reduced [NADPH--hemoprotein reductase] + O2 = 17beta,18-dihydroxy-3-oxo-5alpha-androstanone + oxidized [NADPH--hemoprotein reductase] + H2O + H(+); 17beta-hydroxy-5alpha-androstan-3-one + reduced [NADPH--hemoprotein reductase] + O2 = 17beta,19-dihydroxy-3-oxo-5alpha-androstanone + oxidized [NADPH--hemoprotein reductase] + H2O + H(+); androst-4-ene-3,17-dione + reduced [NADPH--hemoprotein reductase] + O2 = 6beta-hydroxyandrost-4-ene-3,17-dione + oxidized [NADPH--hemoprotein reductase] + H2O + H(+); progesterone + reduced [NADPH--hemoprotein reductase] + O2 = 6beta-hydroxyprogesterone + oxidized [NADPH--hemoprotein reductase] + H2O + H(+); progesterone + reduced [NADPH--hemoprotein reductase] + O2 = 16alpha-hydroxyprogesterone + oxidized [NADPH--hemoprotein reductase] + H2O + H(+); cortisone + reduced [NADPH--hemoprotein reductase] + O2 = 6beta-hydroxycortisone + oxidized [NADPH--hemoprotein reductase] + H2O + H(+); cortisol + reduced [NADPH--hemoprotein reductase] + O2 = 6beta-hydroxycortisol + oxidized [NADPH--hemoprotein reductase] + H2O + H(+); cholesterol + reduced [NADPH--hemoprotein reductase] + O2 = 25-hydroxycholesterol + oxidized [NADPH--hemoprotein reductase] + H2O + H(+); cholesterol + reduced [NADPH--hemoprotein reductase] + O2 = 4beta-hydroxycholesterol + oxidized [NADPH--hemoprotein reductase] + H2O + H(+); cholesterol + reduced [NADPH--hemoprotein reductase] + O2 = (22R)-hydroxycholesterol + oxidized [NADPH--hemoprotein reductase] + H2O + H(+); cholesterol + reduced [NADPH--hemoprotein reductase] + O2 = (24R)-hydroxycholesterol + oxidized [NADPH--hemoprotein reductase] + H2O + H(+); cholesterol + reduced [NADPH--hemoprotein reductase] + O2 = 26-hydroxycholesterol + oxidized [NADPH--hemoprotein reductase] + H2O + H(+); (9Z,12Z)-octadecadienoate + reduced [NADPH--hemoprotein reductase] + O2 = 11-hydroxy-(9Z,12Z)-octadecadienoate + oxidized [NADPH--hemoprotein reductase] + H2O + H(+); (5Z,8Z,11Z,14Z)-eicosatetraenoate + reduced [NADPH--hemoprotein reductase] + O2 = 7-hydroxy-(5Z,8Z,11Z,14Z)-eicosatetraenoate + oxidized [NADPH--hemoprotein reductase] + H2O + H(+); (5Z,8Z,11Z,14Z)-eicosatetraenoate + reduced [NADPH--hemoprotein reductase] + O2 = 10-hydroxy-(5Z,8Z,11Z,14Z)-eicosatetraenoate + oxidized [NADPH--hemoprotein reductase] + H2O + H(+); (5Z,8Z,11Z,14Z)-eicosatetraenoate + reduced [NADPH--hemoprotein reductase] + O2 = 13-hydroxy-(5Z,8Z,11Z,14Z)-eicosatetraenoate + oxidized [NADPH--hemoprotein reductase] + H2O + H(+); (5Z,8Z,11Z,14Z)-eicosatetraenoate + reduced [NADPH--hemoprotein reductase] + O2 = (14R,15S)-epoxy-(5Z,8Z,11Z)-eicosatrienoate + oxidized [NADPH--hemoprotein reductase] + H2O + H(+); (5Z,8Z,11Z,14Z)-eicosatetraenoate + reduced [NADPH--hemoprotein reductase] + O2 = (14S,15R)-epoxy-(5Z,8Z,11Z)-eicosatrienoate + oxidized [NADPH--hemoprotein reductase] + H2O + H(+); (5Z,8Z,11Z,14Z,17Z)-eicosapentaenoate + reduced [NADPH--hemoprotein reductase] + O2 = (17R,18S)-epoxy-(5Z,8Z,11Z,14Z)-eicosatetraenoate + oxidized [NADPH--hemoprotein reductase] + H2O + H(+); (4Z,7Z,10Z,13Z,16Z,19Z)-docosahexaenoate + reduced [NADPH--hemoprotein reductase] + O2 = (19R,20S)-epoxy-(4Z,7Z,10Z,13Z,16Z)-docosapentaenoate + oxidized [NADPH--hemoprotein reductase] + H2O + H(+); (4Z,7Z,10Z,13Z,16Z,19Z)-docosahexaenoate + reduced [NADPH--hemoprotein reductase] + O2 = (19S,20R)-epoxy-(4Z,7Z,10Z,13Z,16Z)-docosapentaenoate + oxidized [NADPH--hemoprotein reductase] + H2O + H(+); N-(5Z,8Z,11Z,14Z-eicosatetraenoyl)-ethanolamine + reduced [NADPH--hemoprotein reductase] + O2 = N-(8,9-epoxy-5Z,11Z,14Z-eicosatrienoyl)-ethanolamine + oxidized [NADPH--hemoprotein reductase] + H2O + H(+); N-(5Z,8Z,11Z,14Z-eicosatetraenoyl)-ethanolamine + reduced [NADPH--hemoprotein reductase] + O2 = N-(11,12-epoxy-5Z,8Z,14Z-eicosatrienoyl)-ethanolamine + oxidized [NADPH--hemoprotein reductase] + H2O + H(+); N-(5Z,8Z,11Z,14Z-eicosatetraenoyl)-ethanolamine + reduced [NADPH--hemoprotein reductase] + O2 = N-(14,15-epoxy-5Z,8Z,11Z-eicosatrienoyl)-ethanolamine + oxidized [NADPH--hemoprotein reductase] + H2O + H(+); all-trans-retinol + reduced [NADPH--hemoprotein reductase] + O2 = all-trans-retinal + oxidized [NADPH--hemoprotein reductase] + 2 H2O + H(+); all-trans-retinoate + reduced [NADPH--hemoprotein reductase] + O2 = all-trans-4-hydroxyretinoate + oxidized [NADPH--hemoprotein reductase] + H2O + H(+); quinine + reduced [NADPH--hemoprotein reductase] + O2 = 3-hydroxyquinine + oxidized [NADPH--hemoprotein reductase] + H2O + H(+); fenbendazole + reduced [NADPH--hemoprotein reductase] + O2 = fenbendazole S-oxide + oxidized [NADPH--hemoprotein reductase] + H2O + H(+); albendazole + reduced [NADPH--hemoprotein reductase] + O2 = albendazole S-oxide + oxidized [NADPH--hemoprotein reductase] + H2O + H(+); 1,8-cineole + reduced [NADPH--hemoprotein reductase] + O2 = 2-exo-hydroxy-1,8-cineole + oxidized [NADPH--hemoprotein reductase] + H2O + H(+); 1,4-cineole + reduced [NADPH--hemoprotein reductase] + O2 = 2-exo-hydroxy-1,4-cineole + oxidized [NADPH--hemoprotein reductase] + H2O + H(+)
- Cytochrome P450 3A5 (EC 1.14.14.1), 1 protein: an organic molecule + reduced [NADPH--hemoprotein reductase] + O2 = an alcohol + oxidized [NADPH--hemoprotein reductase] + H2O + H(+); 17beta-estradiol + reduced [NADPH--hemoprotein reductase] + O2 = 2-hydroxy-17beta-estradiol + oxidized [NADPH--hemoprotein reductase] + H2O + H(+); 17beta-estradiol + reduced [NADPH--hemoprotein reductase] + O2 = 4-hydroxy-17beta-estradiol + oxidized [NADPH--hemoprotein reductase] + H2O + H(+); estrone + reduced [NADPH--hemoprotein reductase] + O2 = 2-hydroxyestrone + oxidized [NADPH--hemoprotein reductase] + H2O + H(+); estrone + reduced [NADPH--hemoprotein reductase] + O2 = 4-hydroxyestrone + oxidized [NADPH--hemoprotein reductase] + H2O + H(+); testosterone + reduced [NADPH--hemoprotein reductase] + O2 = 6beta,17beta-dihydroxyandrost-4-en-3-one + oxidized [NADPH--hemoprotein reductase] + H2O + H(+); androst-4-ene-3,17-dione + reduced [NADPH--hemoprotein reductase] + O2 = 6beta-hydroxyandrost-4-ene-3,17-dione + oxidized [NADPH--hemoprotein reductase] + H2O + H(+); progesterone + reduced [NADPH--hemoprotein reductase] + O2 = 6beta-hydroxyprogesterone + oxidized [NADPH--hemoprotein reductase] + H2O + H(+); all-trans-retinol + reduced [NADPH--hemoprotein reductase] + O2 = all-trans-retinal + oxidized [NADPH--hemoprotein reductase] + 2 H2O + H(+); all-trans-retinoate + reduced [NADPH--hemoprotein reductase] + O2 = all-trans-4-hydroxyretinoate + oxidized [NADPH--hemoprotein reductase] + H2O + H(+)
- Cytochrome P450 3A7 (EC 1.14.14.1), 1 protein: an organic molecule + reduced [NADPH--hemoprotein reductase] + O2 = an alcohol + oxidized [NADPH--hemoprotein reductase] + H2O + H(+); 3beta-hydroxyandrost-5-en-17-one + reduced [NADPH--hemoprotein reductase] + O2 = 3beta,16alpha-dihydroxy-androst-5-en-17-one + oxidized [NADPH--hemoprotein reductase] + H2O + H(+); dehydroepiandrosterone 3-sulfate + reduced [NADPH--hemoprotein reductase] + O2 = 16alpha-hydroxydehydroepiandrosterone 3-sulfate + oxidized [NADPH--hemoprotein reductase] + H2O + H(+); testosterone + reduced [NADPH--hemoprotein reductase] + O2 = 6beta,17beta-dihydroxyandrost-4-en-3-one + oxidized [NADPH--hemoprotein reductase] + H2O + H(+); estrone + reduced [NADPH--hemoprotein reductase] + O2 = 2-hydroxyestrone + oxidized [NADPH--hemoprotein reductase] + H2O + H(+); estrone + reduced [NADPH--hemoprotein reductase] + O2 = 4-hydroxyestrone + oxidized [NADPH--hemoprotein reductase] + H2O + H(+); estrone + reduced [NADPH--hemoprotein reductase] + O2 = 16alpha-hydroxyestrone + oxidized [NADPH--hemoprotein reductase] + H2O + H(+); 17beta-estradiol + reduced [NADPH--hemoprotein reductase] + O2 = 2-hydroxy-17beta-estradiol + oxidized [NADPH--hemoprotein reductase] + H2O + H(+); 17beta-estradiol + reduced [NADPH--hemoprotein reductase] + O2 = 6beta-hydroxyestradiol-17beta + oxidized [NADPH--hemoprotein reductase] + H2O + H(+); all-trans-retinoate + reduced [NADPH--hemoprotein reductase] + O2 = all-trans-4-hydroxyretinoate + oxidized [NADPH--hemoprotein reductase] + H2O + H(+); all-trans-retinoate + reduced [NADPH--hemoprotein reductase] + O2 = all-trans-18-hydroxyretinoate + oxidized [NADPH--hemoprotein reductase] + H2O + H(+)
